RUVBL1-AS1 (Homo sapiens): relations recorded in Comparative Toxicogenomics Database

RUVBL1-AS1 is affected by dicamba [PMID 34516295].